Pathway figure: Normal (A) and pathological (B) integrin-based focal adhesion signaling
Paper: The Interface between Cytoskeletal Aberrations and Mitochondrial Dysfunction in Alzheimer's Disease and Related Disorders. David E. Kang, et al. Exp Neurobiol. 2011 Jun;20(2):67-80. PMC3213703, F1

Caption: Schematic of normal (A) and pathological (B) integrin-based focal adhesion signaling. (A) During normal focal adhesion signaling, the binding of integrins to their physiological ligands such as extracellular matrix proteins (i.e. fibronectin or laminin) or reelin activates various focal adhesion signaling proteins (i.e. paxillin, FAK, Src, and PI3K), leading to the activation of the Rac-PAK pathway. PAK activates LIMK which phosphorylates cofilin on serine-3. This phosphorylation inactivates cofilin, thereby transiently reducing actin dynamics. The engagement of normal physiological ligands such as reelin with the integrin/APP/LRP complexes (A) simultaneously slows down APP endocytosis, thereby reducing Aβ generation. As the binding of Aβ to various integrins is critical to transmit its neurotoxic signals, Aβ oligomers may displace normal integrin ligands, thereby transmitting defective or aberrant focal adhesion signals, eventually leading to defects in PAK activation. In appropriate or reduced PAK signaling fails to activate LIMK, thereby reducing cofilin phosphorylation. Under conditions of oxidative stress induced by Aβ oligomers or hyperphosphorylated tau, cofilin and 14-3-3ζ is oxidized leading to activation of SSH and further activation of cofilin. Oxidized and dephosphorylated cofilin translocates into the mitochondria to open up the mitochondrial permeability transition pore, an event that is required for oxidant-induced cell death. Cofilin translocation into mitochondria induces mitochondrial dysfunction, thereby further increasing ROS and calcium dysregulation. Calcium dysregulation by Aβ, tau, and/or cofilin also activates calcineurin, which then leads to SSH activation and further cofilin activation. Activated cofilin can lead to the formation of cofilin-actin rods or aggregates, which attracts hyperphosphorylated tau and promote tau pathology. At the same time, the binding of RanBP9 to APP/LRP/integrin complexes accelerates APP endocytosis and enhances Aβ generation, thereby further propagating Aβ-induced neurotoxic signaling.
